Deupirfenidone (USAN)
KEGG drug D12425

[Properties]
* Formula: C12H11NO
* Exact mass: 188.1029
* Mol weight: 185.22

[Efficacy]
* Antifibrotic, Anti-inflammatory

[Cross-references]
* CAS: 1093951-85-9
* PubChem: 497620838
